# TIP-LINK complex
Type: complex
Organism: Homo sapiens
Identifier: SIGNOR-C291
Members: MYO7A, USH1G, PCDH15, CDH23, USH1C

Targets:
1. TIP-LINK complex (complex) up-regulates the activity of LHFPL5 by binding. PMID 23217710